LysW-gamma-L-alpha-aminoadipyl 6-phosphate (cpd21127) in ModelSEED biochemistry

formula C11H15N2O10PR, charge -3; SMILES *[NH2+][C@@H](CCC(=O)N[C@@H](CCCC(=O)OP(=O)([O-])[O-])C(=O)[O-])C(=O)[O-]

Synonyms: C-terminal-L-glutamyl-gamma-L-alpha-aminoadipate 6-phosphate(4-); C-terminal-gamma-L-glutamyl-L-2-aminoadipate 6-phosphate group; LysW-Alpha-Aminoadipate-Phosphate; LysW-gamma-L-alpha-aminoadipyl-6-phosphate; an [amino-group carrier protein]-C-terminal-gamma-(6-phospho-L-2-aminoadip-2-yl)-L-glutamate; an [amino-group carrier protein]-C-terminal-{N-[1-carboxy-5-oxo-5-(phosphooxy)pentan-1-yl]-L-glutamine}; an [amino-group carrier protein]-C-terminal-{N-[1-carboxy-5-oxo-5-(phosphooxy)pentyl]-L-glutamine}

KEGG C19887; MetaCyc LysW-Alpha-Aminoadipate-Phosphate; ChEBI 78499

Formed in:
- ATP + LysW-gamma-L-alpha-aminoadipate <=> ADP + LysW-gamma-L-alpha-aminoadipyl 6-phosphate (rxn16618, EC 2.7.2.-, 2.7.2.a)
Consumed in:
- NADPH + H+ + LysW-gamma-L-alpha-aminoadipyl 6-phosphate <=> NADP + Phosphate + LysW-gamma-L-alpha-aminoadipate 6-semialdehyde (rxn16619, EC 1.2.1.-, 1.2.1.ag)